MNXR170390: reaction in the MetaNetX namespace

Reaction: 3-oxo-(9Z)-hexadecenoyl-[ACP] + holo-[ACP] + CO2 = (7Z)-tetradecenoyl-[ACP] + carboxyacetyl-[acyl-carrier protein]
Not balanced or not checked.
Compounds:
- 3-oxo-(9Z)-hexadecenoyl-[ACP] (MNXM1090813; rheaG:14038)
- holo-[ACP] (MNXM1091285; rheaG:9685)
- CO2 (MNXM13; chebi:16526), CO2, charge 0, SMILES O=C=O
- (7Z)-tetradecenoyl-[ACP] (MNXM1090814; rheaG:14039)
- carboxyacetyl-[acyl-carrier protein] (MNXM731937; chebi:17330), C3H3O3S*, charge 0, SMILES [*]SC(=O)CC(=O)O

The same reaction in each source database:
- Rhea 54924: (7Z)-tetradecenoyl-[ACP] + malonyl-[ACP] + H(+) = 3-oxo-(9Z)-hexadecenoyl-[ACP] + holo-[ACP] + CO2
